ADP-D-ribosyl-[dinitrogen reductase] ADP-ribosylhydrolase
KEGG reaction R03446

## Equation
ADP-D-ribosyl-[dinitrogen reductase] + H2O <=> [Dinitrogen reductase] + ADP-ribose

## Compounds
- H2O (C00001, H2O)
- ADP-ribose (C00301, C15H23N5O14P2)
- ADP-D-ribosyl-[dinitrogen reductase] (C01253, C22H34N10O15P2R2)
- [Dinitrogen reductase] (C03315, C7H13N5O2R2)

## Substrate-product pairs
- ADP-D-ribosyl-[dinitrogen reductase] / [Dinitrogen reductase] (RC00178)
- ADP-ribose / ADP-D-ribosyl-[dinitrogen reductase] (RC00481)

## Enzymes
- ADP-ribosyl-[dinitrogen reductase] hydrolase (EC 3.2.2.24)

## Cross-references
- RHEA: 14496
